nodosin
Rattus norvegicus, Comparative Toxicogenomics Database, MeSH C548830

Interactions in context:
- nodosin results in increased expression of and results in increased activity of HMOX1 protein (PMID 22098251)
